Metabolic pathway of rotigotine
An Update on Pharmacological, Pharmacokinetic Properties and Drug–Drug Interactions of Rotigotine Transdermal System in Parkinson’s Disease and Restless Legs Syndrome. Jan-Peer Elshoff, et al. Drugs. 2015;75(5):487-501. PMC4382528, F2

Metabolic pathway of rotigotine. Adapted with permission from Cawello et al. []

Possible Homo sapiens genes, matched automatically to the figure's text: CYP2C19, CYP1A1, CYP3A4, UGT1A9, UGT2B15, CYP2D6
